Causal activity model. Organism: Danio rerio.

1. activity of tmem187 [PMID 41824385]
   is causally upstream of or within regulation of primitive erythrocyte differentiation [PMID 41824385]

Gene products: tmem187

Model: Regulation of primitive erythrocyte differentiation enabled by tmem187 Drer